Regulon: PA2082 regulon
Organism: Pseudomonas aeruginosa PAO1
Source: Abasy Atlas
Regulator gene: transcriptional regulator

Activated targets (5):
- PA2082, transcriptional regulator: strong evidence
- kynU (PA2080), kynureninase KynU: strong evidence
- kynB (PA2081), kynurenine formamidase, KynB: strong evidence
- PA2079, amino acid permease: strong evidence
- kynA (PA2579), L-tryptophan:oxygen 2,3-oxidoreductase KynA: strong evidence
